# (+)-camphor,reduced putidaredoxin:oxygen oxidoreductase (6-endo-hydroxylating)
KEGG reaction R10047

## Equation
(+)-Camphor + Reduced putidaredoxin + Oxygen <=> (+)-6-endo-Hydroxycamphor + Oxidized putidaredoxin + H2O

## Compounds
- H2O (C00001, H2O)
- Oxygen (C00007, O2)
- (+)-Camphor (C00808, C10H16O)
- Reduced putidaredoxin (C02069)
- Oxidized putidaredoxin (C03302)
- (+)-6-endo-Hydroxycamphor (C20323, C10H16O2)

## Substrate-product pairs
- (+)-Camphor / (+)-6-endo-Hydroxycamphor (RC01218)

## Pathways
- Pinene, camphor and geraniol degradation (map00907)

## Enzymes
- (+)-camphor 6-endo-hydroxylase (EC 1.14.15.10)

## Cross-references
- RHEA: 33050
